12-Hydroxydihydrochelirubine
KEGG compound C05193
Also called: 12-Hydroxychelirubine

Properties:
- Formula: C21H17NO6
- Exact mass: 379.1056
- Mol weight: 379.36

Reactions:
- S-Adenosyl-L-methionine + 12-Hydroxydihydrochelirubine <=> S-Adenosyl-L-homocysteine + Dihydromacarpine + H+ (R04705, EC 2.1.1.120)
- Dihydrochelirubine + [Reduced NADPH---hemoprotein reductase] + Oxygen <=> 12-Hydroxydihydrochelirubine + [Oxidized NADPH---hemoprotein reductase] + H2O (R04708, EC 1.14.14.101)

Pathways:
- Isoquinoline alkaloid biosynthesis (map00950)
- Metabolic pathways (map01100)
- Biosynthesis of secondary metabolites (map01110)

Classification:
- Phytochemical compounds > Alkaloids > Alkaloids derived from tyrosine > Isoquinoline alkaloids

Cross-references:
- CAS: 131984-77-5
- PubChem: 7598
- ChEBI: 15716
- KNApSAcK: C00027673
- J-GLOBAL: J612.408I
